Pathway figure: Proposed mixotrophic CO2 assimilation pathway in Roseobacter denitrificans
Paper: The Complete Genome Sequence of Roseobacter denitrificans Reveals a Mixotrophic Rather than Photosynthetic Metabolism  . Wesley D. Swingley, et al. J Bacteriol. 2007 Feb;189(3):683-690. PMC1797316, F3
Possible Homo sapiens genes, matched automatically to the figure's text: PAEP, PREP, PTPN22, OFCC1, ATP8A2, APRT, MFAP1, WDTC1

Caption: Proposed mixotrophic CO2 assimilation pathway in Roseobacter denitrificans. CO2 is taken up from the environment or supplied by the action of CO dehydrogenase. Carbonic anhydrase converts CO2 to HCO3−, which is then used by PEP carboxylase and pyruvate carboxylase. OAA is either entered into the TCA cycle or converted to aspartate, which can be converted to several amino acids and pyrimidine nucleotides. Although the assimilated carbon can be lost by the action of 2-ketoglutarate dehydrogenase, it will be maintained in TCA cycle intermediates that are recruited into other pathways.
